(Gal)2 (GlcNAc)4 (LFuc)1 (Man)3 (Neu5Ac)1 (Asn)1
KEGG glycan G00202

[Properties]
* Mass: 2060.9 (Asn)
* Composition: (Gal)2 (GlcNAc)4 (LFuc)1 (Man)3 (Neu5Ac)1 (Asn)1
